Target: PRX
Organism: Homo sapiens
Identifier: Q9BXM0
Protein name: Periaxin

Regulation collected from pathway and interaction resources:
- NFE2L2 (Nuclear factor erythroid 2-related factor 2) induces transcription of PRX [NTNU.Curated; PMID 12745069]
- Binding partners, no direction known: ABL1 [DOMINO, SPIKE; PMID 17474147]; CRK [DOMINO, SPIKE; PMID 17474147]; FYN [DOMINO, SPIKE; PMID 17474147]; NCK1 [DOMINO, SPIKE; PMID 17474147]; PRX [HINT, Lit-BM-17; PMID 11430802, 24675079]

Intercellular roles and location: intracellular, plasma membrane